POLR1F: pathway-derived functional interactions
Reactome functional interaction network. Organism: Homo sapiens.

POLR1F acts on and is acted on by [activation, catalysis] H3-3A, H3C1, H3C15, H4C1.
POLR1F is acted on by [activation] CBX3, GSK3B.
POLR1F is functionally linked, without direction, to [same complex, shared input] BAZ1B, CAVIN1, CCNH, CDK7, DDX21, DEK, EP300, ERCC2, ERCC3, ERCC6, GTF2H1, GTF2H2, GTF2H3, GTF2H4, GTF2H5, KAT2A, KAT2B, MNAT1, MYBBP1A, MYO1C, POLR1A, POLR1B, POLR1C, POLR1D, POLR1E, POLR1G, POLR1H, POLR2E, POLR2F, POLR2H, POLR2K, POLR2L, RRN3, SF3B1, SMARCA5, TAF1A, TAF1B, TAF1C, TAF1D, TBP, TTF1, UBTF.
POLR1F is functionally linked, without direction, to [shared input] ACTB.